Organism: Wolbachia pipientis wMel

Member: Bifunctional protein FolD, gene folD (WD_0555), UniProt Q73HK3, EC 1.5.1.5, 3.5.4.9
  (6R)-5,10-methylene-5,6,7,8-tetrahydrofolate + NADP(+) = (6R)-5,10-methenyltetrahydrofolate + NADPH [RHEA:22812]
  (6R)-5,10-methenyltetrahydrofolate + H2O = (6R)-10-formyltetrahydrofolate + H(+) [RHEA:23700]
  Function: Catalyzes the oxidation of 5,10-methylenetetrahydrofolate to 5,10-methenyltetrahydrofolate and then the hydrolysis of 5,10-methenyltetrahydrofolate to 10-formyltetrahydrofolate.
  Evidence for the pathway: by sequence model
Member: Serine hydroxymethyltransferase, gene glyA (WD_1035), UniProt Q73GC3, EC 2.1.2.1
  (6R)-5,10-methylene-5,6,7,8-tetrahydrofolate + glycine + H2O = (6S)-5,6,7,8-tetrahydrofolate + L-serine [RHEA:15481]
  Cofactors: pyridoxal 5'-phosphate
  Location: Cytoplasm
  Function: Catalyzes the reversible interconversion of serine and glycine with tetrahydrofolate (THF) serving as the one-carbon carrier. This reaction serves as the major source of one-carbon groups required for the biosynthesis of purines, thymidylate, methionine, and other important biomolecules. Also exhibits THF-independent aldolase activity toward beta-hydroxyamino acids, producing glycine and aldehydes, via a retro-aldol mechanism.
  Evidence for the pathway: by sequence model

Pathway: tetrahydrofolate interconversion (one-carbon metabolism) in Wolbachia pipientis wMel.
